Text mining of the figure suggests these Homo sapiens genes: HGF, RAF1, GAB1

Caption: Schematic diagram of HGF signaling pathways; A) Representative structures, cMET binding affinities (KD) and dimerization of HGF, NK1 (cMET agonists) and NK2 (cMET antagonists. B) HGF signaling pathways known to be involved in bone maturation; Ras-Raf1-MEK-ERK1/2 pathway, Ras-Raf1-MEK-p38 MAPK pathway, and PI3K/Akt pathway.
Paper: Hepatocyte Growth Factor and Alternative Splice Variants - Expression, Regulation and Implications in Osteogenesis and Bone Health and Repair. Rachel N. Frisch, et al. Expert Opin Ther Targets. ;20(9):1087-1098. PMC5031543, F3
Pathway figure: HGF signaling pathways; A) Representative structures, cMET binding affinities (KD) and dimerization of HGF, NK1 (cMET agonists) and NK2 (cMET antagonists
